Pathway figure: Hepatoprotection of Paederia scandens (Lour.) Merr. on Acetaminophen-Related Hepatic Injury Rats by 1H-NMR-Based Metabonomics Coupled with Network Pharmacology
Paper: Hepatoprotection of Paederia scandens (Lour.) Merr. on Acetaminophen-Related Hepatic Injury Rats by 1H-NMR-Based Metabonomics Coupled with Network Pharmacology. Chao-Ling Tang, et al. Evid Based Complement Alternat Med. 2022;2022:1375864. PMC9423956, F5

Caption: Comprehensive metabolic pathway network of ARHI.
